Reaction: H2O + 3-alpha(S)-Strictosidine <-> Tryptamine + Secologanin (SABIO-RK)
Pathways: Biosynthesis of secondary metabolites; Indole alkaloid biosynthesis; Metabolic pathways; Ubiquinone and other terpenoid-quinone biosynthesis
KEGG Reaction: R03738